1-deoxy-D-xylulose 5-phosphate biosynthesis in Neisseria gonorrhoeae (strain NCCP11945)

Class: Metabolic intermediate biosynthesis

Sub-pathway: 1-deoxy-D-xylulose 5-phosphate from D-glyceraldehyde 3-phosphate and pyruvate
Step 1 of 1: 1-deoxy-D-xylulose-5-phosphate synthase, gene dxs (NGK_0044), UniProt B4RNW6, EC 2.2.1.7
  D-glyceraldehyde 3-phosphate + pyruvate + H(+) = 1-deoxy-D-xylulose 5-phosphate + CO2 [RHEA:12605]
  Cofactors: Mg(2+), thiamine diphosphate
  Function: Catalyzes the acyloin condensation reaction between C atoms 2 and 3 of pyruvate and glyceraldehyde 3-phosphate to yield 1-deoxy-D-xylulose-5-phosphate (DXP).
  Evidence for the pathway: by sequence model
